Pathway figure: Design of a small molecule that stimulates vascular endothelial growth factor A enabled by screening RNA fold–small molecule interactions
Paper: Design of a small molecule that stimulates vascular endothelial growth factor A enabled by screening RNA fold–small molecule interactions. Hafeez S. Haniff, et al. Nat Chem. ;12(10):952-961. PMC7571259, Fig. 3 |

Caption: a, Schematic of pathways that regulate VEGFA expression. Of the known miRNAs that affect VEGFA, only miR-377 is upregulated post-ischemia. VegfA mRNA contains various regulatory elements, including (1) two IRESs that regulate translation, (2) a stress-responsive atypical riboswitch element that reacts to the binding of hnRNPL protein (activates translation) or interferon gamma-activated inhibitor of translation protein, (3) AU-rich elements (AREs) that control mRNA stability and (4) binding sites for miRNAs, including miR-377, miR-125a and miR-16, among others. b, Post-ischemic upregulation of miR-377 downregulates VEGFA, slowing growth and angiogenesis. A small molecule that binds pre-miR-377’s Dicer site (tan box, binding site for C1) and an adjacent bulge (green box, binding site for C2) can inhibit enzymatic processing and de-repress VEGFA, stimulating angiogenesis and proliferation. TargetScan-predicted binding site of miR-377’s seed sequence to Vegfa mRNA (aligned sequences are boxed); miR-377–3p indicates that the mature miRNA emanates from the 3′ end of the pre-miRNA. c, Design of a selective pre-miR-377 inhibitor by linking C1 (tan box in b indicates the binding site in pre-miR-377) and C2 (green box in b indicates the binding site in pre-miR-377) via compounds C1-COOH and C2-Ak, yielding TGP-377. MD simulations of the binding of TGP-377 to pre-miR-377 suggest that the compound intercalates into the two bulges with the linker threading through the major groove to support binding (bottom right). Both non-canonically paired adenines contribute to the stability of the complex by π−π stacking with the RNA-binding modules.
